Benzalkonium Compounds
organism not stated, Comparative Toxicogenomics Database, MeSH D001548

Benzalkonium Compounds results in increased secretion of protein:
- IL1A, IL1B (PMID 20937349)
